MNXR199667: reaction in the MetaNetX namespace

Reaction: FADH2 + 3 H(+) + O2 + chloride + (+)-malbrancheamide B = FAD + (+)-malbrancheamide + 2 H2O
Mass and charge balanced.
EC numbers: 1.14.19

The same reaction in each source database:
- MetaCyc RXN-22944: chloride + (+)-malbrancheamide B + FADH2 + dioxygen => (+)-malbrancheamide + FAD + 2 H2O
